1,2-Anthracenediol <=> 1-Methoxy-2-hydroxyanthracene
KEGG reaction R07694

## Equation
1,2-Anthracenediol <=> 1-Methoxy-2-hydroxyanthracene

## Compounds
  1,2-Anthracenediol (C16204, C14H10O2)
  1-Methoxy-2-hydroxyanthracene (C16208, C15H12O2)

## Substrate-product pairs
  1,2-Anthracenediol / 1-Methoxy-2-hydroxyanthracene (RC00392)

## Pathways
  Polycyclic aromatic hydrocarbon degradation (map00624)

## Comment
  unclear reaction
